# The Hyperbranched Polymer-Based Proton Transporter (HPPH3) Family (TC 1.D.320)

Transporter Classification Database family. Class 1: Channels/Pores; subclass 1.D: Non-Ribosomally Synthesized Channels.

The Hyperbranched Polymer-Based Proton Transporter (HPPH3) Family Li et al. 2025 reported a hyperbranched polymer (HBP)-derived biomimetic multipath proton transport system, H3, by a straightforward "one-pot" cationic polymerization of 3-ethyl-3-(hydroxymethyl)-oxetane. H3 efficiently transports protons while rejecting other ions and water molecules by forming multiple hydrogen bonding chains like natural proton channels. Patch clamp experiments revealed that H3 facilitates rapid proton transport (γH+ = 181 ± 4 pS) comparable to that of natural gramicidin A (γH+ = 213 ± 4 pS) and demonstrates high H+-selectivity, with PH+/PK+, PH+/PNa+, and PH+/PCl- values reaching 78.4, 233.2, and 167.8, respectively. H3-induced proton transport causes elevated lysosomal pH and mitochondrial damage, ultimately resulting in severe cancer cell apoptosis (IC50: 0.23 µM for U87MG; 1.04 µM for B16F10). Selenide moieties-containing H3-Se exhibits an in situ redox-switchable "ON-OFF" of proton transport by regulating its hydrophilicity (Li et al. 2025).